Tamoxifen Metabolism Pathway (SMP0000606, PW000582)

Organism: Homo sapiens
Category: Metabolite Pathway / Drug Metabolism

Summary:
Tamoxifen is a selective estrogen modulator (SERM) used in the treatment of estrogen-sensitive breast cancer. Tamoxifen itself only has weak anti-estrogen effects and must be converted into more active metabolites to have therapeutic activity. Metabolism takes place in the liver and is carried out primarily by cytochrome P450 enzymes. Tamoxifen is hydroxylated by CYP2D6 and demethylated by CYP3A4 and CYP3A5, producing the active metabolites 4-hydroxytamoxifen and endoxifen. These metabolites inhibit estrogen binding to estrogen receptors in breast cancer cells, which in turn inhibit tumour growth.

Reactions and transport:
1. Transport: 4-Hydroxytamoxifen => 4-Hydroxytamoxifen; in Cytoplasm
2. Phosphoadenosine phosphosulfate + 4-Hydroxytamoxifen => 4-Hydroxytamoxifen sulfate + Adenosine 3',5'-diphosphate; catalysed by Sulfotransferase 1A1 (SULT1A1); EC 2.8.2.1; in Endoplasmic Reticulum
3. Uridine diphosphate glucuronic acid + 4-Hydroxytamoxifen => 4-Hydroxytamoxifen-N-glucuronide + Uridine 5'-diphosphate; catalysed by UDP-glucuronosyltransferase 1-4 (UGT1A4); EC 2.4.1.17; in Endoplasmic Reticulum
4. 4-Hydroxytamoxifen => Estrogen receptor (ESR1); in Cytoplasm
5. Uridine diphosphate glucuronic acid + 4-Hydroxytamoxifen => 4-Hydroxytamoxifen-O-glucuronide + Uridine 5'-diphosphate; catalysed by UDP-glucuronosyltransferase 1-4 (UGT1A4); EC 2.4.1.17; in Endoplasmic Reticulum
6. Hydrogen Ion + Oxygen + 4-Hydroxytamoxifen + NADPH => Water + Endoxifen + Formaldehyde + NADP; catalysed by Cytochrome P450 3A5 (CYP3A5), Cytochrome P450 3A4 (CYP3A4); in Endoplasmic Reticulum
7. Transport: Endoxifen => Endoxifen; in Cytoplasm
8. Endoxifen => Estrogen receptor (ESR1)
9. Endoxifen + Uridine diphosphate glucuronic acid => Endoxifen O-glucuronide + Uridine 5'-diphosphate; catalysed by UDP-glucuronosyltransferase 1-10 (UGT1A10); EC 2.4.1.17; in Endoplasmic Reticulum
10. Endoxifen => Norendoxifen; in Cytosol
11. Phosphoadenosine phosphosulfate + Endoxifen => Endoxifen sulfate + Adenosine 3',5'-diphosphate; catalysed by Sulfotransferase 1A1 (SULT1A1); EC 2.8.2.1; in Endoplasmic Reticulum
12. Hydrogen Ion + Tamoxifen + Oxygen + NADPH => Water + N-Desmethyltamoxifen + Formaldehyde + NADP; catalysed by Cytochrome P450 3A5 (CYP3A5), Cytochrome P450 3A4 (CYP3A4); in Endoplasmic Reticulum
13. N-Desmethyltamoxifen + Hydrogen Ion + Oxygen + NADPH => Water + NADP + α-Hydroxy-N-desmethyl-tamoxifen; catalysed by Cytochrome P450 3A4 (CYP3A4); in Endoplasmic Reticulum
14. N-Desmethyltamoxifen + Hydrogen Ion + Oxygen + NADPH => Water + N,N-Didesmethyltamoxifen + NADP + Formaldehyde; catalysed by Cytochrome P450 3A4 (CYP3A4); in Endoplasmic Reticulum
15. N-Desmethyltamoxifen + Hydrogen Ion + Oxygen + NADPH => Water + Endoxifen + NADP; catalysed by Cytochrome P450 2D6 (CYP2D6); EC 1.14.14.1; in Endoplasmic Reticulum
16. Tamoxifen + Uridine diphosphate glucuronic acid => Tamoxifen-N-glucuronide + Uridine 5'-diphosphate; catalysed by UDP-glucuronosyltransferase 1-4 (UGT1A4); EC 2.4.1.17; in Endoplasmic Reticulum
17. Hydrogen Ion + Tamoxifen + Oxygen + NADPH => Water + NADP + 4'-Hydroxytamoxifen; catalysed by Cytochrome P450 2B6 (CYP2B6), Cytochrome P450 2D6 (CYP2D6); EC 1.14.14.1; in Endoplasmic Reticulum
18. α-Hydroxytamoxifen => α-Hydroxy-tamoxifen-O-glucuronide; in Cytosol
19. Hydrogen Ion + Tamoxifen + Oxygen + NADPH => Water + NADP + 4-Hydroxytamoxifen; catalysed by Cytochrome P450 2D6 (CYP2D6); EC 1.14.14.1; in Endoplasmic Reticulum
20. Water + NADP + Tamoxifen N-oxide => Hydrogen Ion + Tamoxifen + Oxygen + NADPH; catalysed by Cytochrome P450 3A4 (CYP3A4); in Endoplasmic Reticulum
21. Hydrogen Ion + Tamoxifen + Oxygen + NADPH => Water + NADP + α-Hydroxytamoxifen; catalysed by Cytochrome P450 3A4 (CYP3A4); in Endoplasmic Reticulum
22. Hydrogen Ion + Tamoxifen + Oxygen + NADPH => Water + NADP + Tamoxifen N-oxide; catalysed by Dimethylaniline monooxygenase [N-oxide-forming] 3 (FMO3), Dimethylaniline monooxygenase [N-oxide-forming] 1 (FMO1); in Endoplasmic Reticulum

Proteins:
Cytochrome P450 2D6 (CYP2D6, P10635); Cytochrome P450 3A4 (CYP3A4, P08684); Cytochrome P450 2B6 (CYP2B6, P20813); Cytochrome P450 3A5 (CYP3A5, P20815); Dimethylaniline monooxygenase [N-oxide-forming] 3 (FMO3, P31513); UDP-glucuronosyltransferase 1-10 (UGT1A10, Q9HAW8); UDP-glucuronosyltransferase 1-4 (UGT1A4, P22310); Sulfotransferase 1A1 (SULT1A1, P50225); Dimethylaniline monooxygenase [N-oxide-forming] 1 (FMO1, Q01740); Estrogen receptor (ESR1, P03372)

Metabolites:
4'-Hydroxytamoxifen; 4-Hydroxytamoxifen; 4-Hydroxytamoxifen sulfate; 4-Hydroxytamoxifen-N-glucuronide; 4-Hydroxytamoxifen-O-glucuronide; Adenosine 3',5'-diphosphate; Endoxifen; Endoxifen O-glucuronide; Endoxifen sulfate; Formaldehyde; Hydrogen Ion; N,N-Didesmethyltamoxifen; N-Desmethyltamoxifen; NADP; NADPH; Norendoxifen; Oxygen; Phosphoadenosine phosphosulfate; Tamoxifen; Tamoxifen N-oxide; Tamoxifen-N-glucuronide; Uridine 5'-diphosphate; Uridine diphosphate glucuronic acid; Water; α-Hydroxy-N-desmethyl-tamoxifen; α-Hydroxy-tamoxifen-O-glucuronide; α-Hydroxytamoxifen

References:
PMID 19574470, PMID 19629072, PMID 3754034, PMID 3753802, PMID 8600466, PMID 11181494, PMID 3460094, PMID 3267210, PMID 2574001, PMID 15768052, PMID 21289075, PMID 11470993, PMID 15190123, PMID 2573390, PMID 1898728, PMID 1339448, PMID 11434514, PMID 8654418, PMID 9417913, PMID 17531949, PMID 1712018